Cysteine metabolism in an organism that the file does not name
Subsystem of OptFlux repository model iFF708, a genome-scale metabolic model of an organism that the file does not name. It holds 10 reactions.

reaction | equation | compartment | EC | gene rule | PMID
U48_: Serine transacetylase | L-serine + acetyl-CoA => O-acetyl-L-serine + CoA | cytosol | - | - | -
YGR012W: Putative cysteine synthase | O-acetyl-L-serine + H2S => acetate + L-cysteine | cytosol | - | - | -
APA1_3: ADP-sulfurylase | ADP + sulfate <=> 5'-adenylyl sulfate + phosphate | cytosol | - | - | -
MET14: Adenylyl-sulfate kinase | ATP + 5'-adenylyl sulfate => ADP + 3'-phospho-5'-adenylyl sulfate | cytosol | - | - | -
MET16: Phosphoadenosine phosphosulfate reductase | thioredoxin dithiol + 3'-phospho-5'-adenylyl sulfate => sulfite + adenosine 3',5'-bisphosphate + thioredoxin disulfide | cytosol | - | - | -
MET22: 3'(2'),5'-bisphosphate nucleotidase | adenosine 3',5'-bisphosphate => phosphate + AMP | cytosol | - | - | -
ECM17: Sulfite reductase [NADPH] subunit beta | sulfite + 3 NADPH <=> H2S + 3 NADP(+) | cytosol | - | - | -
MET10: Sulfite reductase [NADPH] flavoprotein component | sulfite + 3 NADPH <=> H2S + 3 NADP(+) | cytosol | - | - | -
MET3: Sulfate adenylyltransferase | ATP + sulfate => diphosphate + 5'-adenylyl sulfate | cytosol | - | - | -
MET2: Homoserine O-acetyltransferase | L-homoserine + acetyl-CoA <=> O-acetyl-L-homoserine + CoA | cytosol | - | - | -